Stard7: innate immunity interactions
Curated in InnateDB. Organism: Mus musculus.

- Tal1 interacts with Stard7 (physical association; Stard7 dna). chromatin immunoprecipitation assay, hematopoietic progenitor cell, hematopoietic cell line, PMID 19346495